FMN-N(5)-oxide (cpd38597) in ModelSEED biochemistry

formula C17H19N4O10P, charge -2; SMILES Cc1cc2c(cc1C)[n+](=O)c1c(=O)[nH]c(=O)[n-]c1n2C[C@H](O)[C@H](O)[C@H](O)COP(=O)([O-])[O-]; InChIKey WIJGDOLJAKTKGT-SCRDCRAPSA-L

Synonyms: FMN-N5-oxide; flavin mononucleotide N5-oxide; riboflavin 5'-phosphate N5-oxide

MetaCyc CPD-22329; ChEBI 144890

Formed in:
- DBTO2 + FMN-N(5)-peroxide <=> H+ + 2'-Hydroxybiphenyl-2-sulfinate + FMN-N(5)-oxide (rxn49281)
- Uracil + FMN-N(5)-peroxide <=> H+ + Ureidoacrylate + FMN-N(5)-oxide (rxn55243)
- Thymine + FMN-N(5)-peroxide <=> H+ + (Z)-2-methylureidoacrylate + FMN-N(5)-oxide (rxn55244)
Consumed in:
- NADH + H+ + FMN-N(5)-oxide => H2O + NAD + FMN (rxn49302)